# Coumaphos anti-dimer
KEGG compound C11026

Properties
  Formula: C28H32Cl2O10P2S2
  Exact mass: 724.0289
  Mol weight: 725.5312

Cross-references
  PubChem: 13209
  ChEBI: 3904
  NIKKAJI: J2.787.080E
